Hydroxyl Radical (part 3 of 3)
Homo sapiens, Comparative Toxicogenomics Database, MeSH D017665

- [[Hydroxyl Radical results in increased oxidation of dimethylselenide] which results in increased ncRNA transcription] which results in increased expression of FAM169A mRNA, in Lung, Epithelial Cells, Cell Line (PMID 33656867)
- [[Hydroxyl Radical results in increased oxidation of dimethylselenide] which results in increased ncRNA transcription] which results in increased expression of FAM25A mRNA, in Lung, Epithelial Cells, Cell Line (PMID 33656867)
- [[Hydroxyl Radical results in increased oxidation of dimethylselenide] which results in increased ncRNA transcription] which results in increased expression of FCHO2 mRNA, in Lung, Epithelial Cells, Cell Line (PMID 33656867)
- [[Hydroxyl Radical results in increased oxidation of dimethylselenide] which results in increased ncRNA transcription] which results in increased expression of GABARAPL1 mRNA, in Lung, Epithelial Cells, Cell Line (PMID 33656867)
- [[Hydroxyl Radical results in increased oxidation of dimethylselenide] which results in increased ncRNA transcription] which results in increased expression of GBX2 mRNA, in Lung, Epithelial Cells, Cell Line (PMID 33656867)
- [[Hydroxyl Radical results in increased oxidation of dimethylselenide] which results in increased ncRNA transcription] which results in increased expression of GK mRNA, in Lung, Epithelial Cells, Cell Line (PMID 33656867)
- [[Hydroxyl Radical results in increased oxidation of dimethylselenide] which results in increased ncRNA transcription] which results in increased expression of GRIN3B mRNA, in Lung, Epithelial Cells, Cell Line (PMID 33656867)
- [[Hydroxyl Radical results in increased oxidation of dimethylselenide] which results in increased ncRNA transcription] which results in increased expression of HAND1 mRNA, in Lung, Epithelial Cells, Cell Line (PMID 33656867)
- [[Hydroxyl Radical results in increased oxidation of dimethylselenide] which results in increased ncRNA transcription] which results in increased expression of HCAR2 mRNA, in Lung, Epithelial Cells, Cell Line (PMID 33656867)
- [[Hydroxyl Radical results in increased oxidation of dimethylselenide] which results in increased ncRNA transcription] which results in increased expression of HCAR3 mRNA, in Lung, Epithelial Cells, Cell Line (PMID 33656867)
- [[Hydroxyl Radical results in increased oxidation of dimethylselenide] which results in increased ncRNA transcription] which results in increased expression of HPD mRNA, in Lung, Epithelial Cells, Cell Line (PMID 33656867)
- [[Hydroxyl Radical results in increased oxidation of dimethylselenide] which results in increased ncRNA transcription] which results in increased expression of HSPA4L mRNA, in Lung, Epithelial Cells, Cell Line (PMID 33656867)
- [[Hydroxyl Radical results in increased oxidation of dimethylselenide] which results in increased ncRNA transcription] which results in increased expression of INO80D mRNA, in Lung, Epithelial Cells, Cell Line (PMID 33656867)
- [[Hydroxyl Radical results in increased oxidation of dimethylselenide] which results in increased ncRNA transcription] which results in increased expression of IQSEC3 mRNA, in Lung, Epithelial Cells, Cell Line (PMID 33656867)
- [[Hydroxyl Radical results in increased oxidation of dimethylselenide] which results in increased ncRNA transcription] which results in increased expression of ISG15 mRNA, in Lung, Epithelial Cells, Cell Line (PMID 33656867)
- [[Hydroxyl Radical results in increased oxidation of dimethylselenide] which results in increased ncRNA transcription] which results in increased expression of JAG2 mRNA, in Lung, Epithelial Cells, Cell Line (PMID 33656867)
- [[Hydroxyl Radical results in increased oxidation of dimethylselenide] which results in increased ncRNA transcription] which results in increased expression of KCNA7 mRNA, in Lung, Epithelial Cells, Cell Line (PMID 33656867)
- [[Hydroxyl Radical results in increased oxidation of dimethylselenide] which results in increased ncRNA transcription] which results in increased expression of KCNG1 mRNA, in Lung, Epithelial Cells, Cell Line (PMID 33656867)
- [[Hydroxyl Radical results in increased oxidation of dimethylselenide] which results in increased ncRNA transcription] which results in increased expression of KCTD11 mRNA, in Lung, Epithelial Cells, Cell Line (PMID 33656867)
- [[Hydroxyl Radical results in increased oxidation of dimethylselenide] which results in increased ncRNA transcription] which results in increased expression of KIAA1614 mRNA, in Lung, Epithelial Cells, Cell Line (PMID 33656867)
- [[Hydroxyl Radical results in increased oxidation of dimethylselenide] which results in increased ncRNA transcription] which results in increased expression of KLF11 mRNA, in Lung, Epithelial Cells, Cell Line (PMID 33656867)
- [[Hydroxyl Radical results in increased oxidation of dimethylselenide] which results in increased ncRNA transcription] which results in increased expression of KSR1 mRNA, in Lung, Epithelial Cells, Cell Line (PMID 33656867)
- [[Hydroxyl Radical results in increased oxidation of dimethylselenide] which results in increased ncRNA transcription] which results in increased expression of LBX2 mRNA, in Lung, Epithelial Cells, Cell Line (PMID 33656867)
- [[Hydroxyl Radical results in increased oxidation of dimethylselenide] which results in increased ncRNA transcription] which results in increased expression of LGALS9 mRNA, in Lung, Epithelial Cells, Cell Line (PMID 33656867)
- [[Hydroxyl Radical results in increased oxidation of dimethylselenide] which results in increased ncRNA transcription] which results in increased expression of LOXL4 mRNA, in Lung, Epithelial Cells, Cell Line (PMID 33656867)
- [[Hydroxyl Radical results in increased oxidation of dimethylselenide] which results in increased ncRNA transcription] which results in increased expression of LRRN2 mRNA, in Lung, Epithelial Cells, Cell Line (PMID 33656867)
- [[Hydroxyl Radical results in increased oxidation of dimethylselenide] which results in increased ncRNA transcription] which results in increased expression of LY6D mRNA, in Lung, Epithelial Cells, Cell Line (PMID 33656867)
- [[Hydroxyl Radical results in increased oxidation of dimethylselenide] which results in increased ncRNA transcription] which results in increased expression of MAFG mRNA, in Lung, Epithelial Cells, Cell Line (PMID 33656867)
- [[Hydroxyl Radical results in increased oxidation of dimethylselenide] which results in increased ncRNA transcription] which results in increased expression of MARCHF8 mRNA, in Lung, Epithelial Cells, Cell Line (PMID 33656867)
- [[Hydroxyl Radical results in increased oxidation of dimethylselenide] which results in increased ncRNA transcription] which results in increased expression of MAST1 mRNA, in Lung, Epithelial Cells, Cell Line (PMID 33656867)
- [[Hydroxyl Radical results in increased oxidation of dimethylselenide] which results in increased ncRNA transcription] which results in increased expression of MC1R mRNA, in Lung, Epithelial Cells, Cell Line (PMID 33656867)
- [[Hydroxyl Radical results in increased oxidation of dimethylselenide] which results in increased ncRNA transcription] which results in increased expression of MDM2 mRNA, in Lung, Epithelial Cells, Cell Line (PMID 33656867)
- [[Hydroxyl Radical results in increased oxidation of dimethylselenide] which results in increased ncRNA transcription] which results in increased expression of METRNL mRNA, in Lung, Epithelial Cells, Cell Line (PMID 33656867)
- [[Hydroxyl Radical results in increased oxidation of dimethylselenide] which results in increased ncRNA transcription] which results in increased expression of MICALL1 mRNA, in Lung, Epithelial Cells, Cell Line (PMID 33656867)
- [[Hydroxyl Radical results in increased oxidation of dimethylselenide] which results in increased ncRNA transcription] which results in increased expression of MICALL2 mRNA, in Lung, Epithelial Cells, Cell Line (PMID 33656867)
- [[Hydroxyl Radical results in increased oxidation of dimethylselenide] which results in increased ncRNA transcription] which results in increased expression of MYLK mRNA, in Lung, Epithelial Cells, Cell Line (PMID 33656867)
- [[Hydroxyl Radical results in increased oxidation of dimethylselenide] which results in increased ncRNA transcription] which results in increased expression of MYOZ3 mRNA, in Lung, Epithelial Cells, Cell Line (PMID 33656867)
- [[Hydroxyl Radical results in increased oxidation of dimethylselenide] which results in increased ncRNA transcription] which results in increased expression of NCR3LG1 mRNA, in Lung, Epithelial Cells, Cell Line (PMID 33656867)
- [[Hydroxyl Radical results in increased oxidation of dimethylselenide] which results in increased ncRNA transcription] which results in increased expression of NECTIN4 mRNA, in Lung, Epithelial Cells, Cell Line (PMID 33656867)
- [[Hydroxyl Radical results in increased oxidation of dimethylselenide] which results in increased ncRNA transcription] which results in increased expression of NEURL1B mRNA, in Lung, Epithelial Cells, Cell Line (PMID 33656867)
- [[Hydroxyl Radical results in increased oxidation of dimethylselenide] which results in increased ncRNA transcription] which results in increased expression of NFAT5 mRNA, in Lung, Epithelial Cells, Cell Line (PMID 33656867)
- [[Hydroxyl Radical results in increased oxidation of dimethylselenide] which results in increased ncRNA transcription] which results in increased expression of NKD2 mRNA, in Lung, Epithelial Cells, Cell Line (PMID 33656867)
- [[Hydroxyl Radical results in increased oxidation of dimethylselenide] which results in increased ncRNA transcription] which results in increased expression of NTF4 mRNA, in Lung, Epithelial Cells, Cell Line (PMID 33656867)
- [[Hydroxyl Radical results in increased oxidation of dimethylselenide] which results in increased ncRNA transcription] which results in increased expression of NTN1 mRNA, in Lung, Epithelial Cells, Cell Line (PMID 33656867)
- [[Hydroxyl Radical results in increased oxidation of dimethylselenide] which results in increased ncRNA transcription] which results in increased expression of NUDT14 mRNA, in Lung, Epithelial Cells, Cell Line (PMID 33656867)
- [[Hydroxyl Radical results in increased oxidation of dimethylselenide] which results in increased ncRNA transcription] which results in increased expression of OVOL1 mRNA, in Lung, Epithelial Cells, Cell Line (PMID 33656867)
- [[Hydroxyl Radical results in increased oxidation of dimethylselenide] which results in increased ncRNA transcription] which results in increased expression of PDE2A mRNA, in Lung, Epithelial Cells, Cell Line (PMID 33656867)
- [[Hydroxyl Radical results in increased oxidation of dimethylselenide] which results in increased ncRNA transcription] which results in increased expression of PDE3A mRNA, in Lung, Epithelial Cells, Cell Line (PMID 33656867)
- [[Hydroxyl Radical results in increased oxidation of dimethylselenide] which results in increased ncRNA transcription] which results in increased expression of PDE4C mRNA, in Lung, Epithelial Cells, Cell Line (PMID 33656867)
- [[Hydroxyl Radical results in increased oxidation of dimethylselenide] which results in increased ncRNA transcription] which results in increased expression of PGAM2 mRNA, in Lung, Epithelial Cells, Cell Line (PMID 33656867)
- [[Hydroxyl Radical results in increased oxidation of dimethylselenide] which results in increased ncRNA transcription] which results in increased expression of PHLDA3 mRNA, in Lung, Epithelial Cells, Cell Line (PMID 33656867)
- [[Hydroxyl Radical results in increased oxidation of dimethylselenide] which results in increased ncRNA transcription] which results in increased expression of PRKRIP1 mRNA, in Lung, Epithelial Cells, Cell Line (PMID 33656867)
- [[Hydroxyl Radical results in increased oxidation of dimethylselenide] which results in increased ncRNA transcription] which results in increased expression of PROZ mRNA, in Lung, Epithelial Cells, Cell Line (PMID 33656867)
- [[Hydroxyl Radical results in increased oxidation of dimethylselenide] which results in increased ncRNA transcription] which results in increased expression of PRPSAP2 mRNA, in Lung, Epithelial Cells, Cell Line (PMID 33656867)
- [[Hydroxyl Radical results in increased oxidation of dimethylselenide] which results in increased ncRNA transcription] which results in increased expression of PTP4A1 mRNA, in Lung, Epithelial Cells, Cell Line (PMID 33656867)
- [[Hydroxyl Radical results in increased oxidation of dimethylselenide] which results in increased ncRNA transcription] which results in increased expression of PTPRE mRNA, in Lung, Epithelial Cells, Cell Line (PMID 33656867)
- [[Hydroxyl Radical results in increased oxidation of dimethylselenide] which results in increased ncRNA transcription] which results in increased expression of PWWP2B mRNA, in Lung, Epithelial Cells, Cell Line (PMID 33656867)
- [[Hydroxyl Radical results in increased oxidation of dimethylselenide] which results in increased ncRNA transcription] which results in increased expression of RAP2B mRNA, in Lung, Epithelial Cells, Cell Line (PMID 33656867)
- [[Hydroxyl Radical results in increased oxidation of dimethylselenide] which results in increased ncRNA transcription] which results in increased expression of RASGRF1 mRNA, in Lung, Epithelial Cells, Cell Line (PMID 33656867)
- [[Hydroxyl Radical results in increased oxidation of dimethylselenide] which results in increased ncRNA transcription] which results in increased expression of REV3L mRNA, in Lung, Epithelial Cells, Cell Line (PMID 33656867)
- [[Hydroxyl Radical results in increased oxidation of dimethylselenide] which results in increased ncRNA transcription] which results in increased expression of RFPL3S mRNA, in Lung, Epithelial Cells, Cell Line (PMID 33656867)
- [[Hydroxyl Radical results in increased oxidation of dimethylselenide] which results in increased ncRNA transcription] which results in increased expression of RIBC2 mRNA, in Lung, Epithelial Cells, Cell Line (PMID 33656867)
- [[Hydroxyl Radical results in increased oxidation of dimethylselenide] which results in increased ncRNA transcription] which results in increased expression of SERPINB5 mRNA, in Lung, Epithelial Cells, Cell Line (PMID 33656867)
- [[Hydroxyl Radical results in increased oxidation of dimethylselenide] which results in increased ncRNA transcription] which results in increased expression of SESN1 mRNA, in Lung, Epithelial Cells, Cell Line (PMID 33656867)
- [[Hydroxyl Radical results in increased oxidation of dimethylselenide] which results in increased ncRNA transcription] which results in increased expression of SHE mRNA, in Lung, Epithelial Cells, Cell Line (PMID 33656867)
- [[Hydroxyl Radical results in increased oxidation of dimethylselenide] which results in increased ncRNA transcription] which results in increased expression of SIGLEC10 mRNA, in Lung, Epithelial Cells, Cell Line (PMID 33656867)
- [[Hydroxyl Radical results in increased oxidation of dimethylselenide] which results in increased ncRNA transcription] which results in increased expression of SLC25A45 mRNA, in Lung, Epithelial Cells, Cell Line (PMID 33656867)
- [[Hydroxyl Radical results in increased oxidation of dimethylselenide] which results in increased ncRNA transcription] which results in increased expression of SLC6A4 mRNA, in Lung, Epithelial Cells, Cell Line (PMID 33656867)
- [[Hydroxyl Radical results in increased oxidation of dimethylselenide] which results in increased ncRNA transcription] which results in increased expression of SREK1 mRNA, in Lung, Epithelial Cells, Cell Line (PMID 33656867)
- [[Hydroxyl Radical results in increased oxidation of dimethylselenide] which results in increased ncRNA transcription] which results in increased expression of STX6 mRNA, in Lung, Epithelial Cells, Cell Line (PMID 33656867)
- [[Hydroxyl Radical results in increased oxidation of dimethylselenide] which results in increased ncRNA transcription] which results in increased expression of SULF2 mRNA, in Lung, Epithelial Cells, Cell Line (PMID 33656867)
- [[Hydroxyl Radical results in increased oxidation of dimethylselenide] which results in increased ncRNA transcription] which results in increased expression of TANGO2 mRNA, in Lung, Epithelial Cells, Cell Line (PMID 33656867)
- [[Hydroxyl Radical results in increased oxidation of dimethylselenide] which results in increased ncRNA transcription] which results in increased expression of TBX2 mRNA, in Lung, Epithelial Cells, Cell Line (PMID 33656867)
- [[Hydroxyl Radical results in increased oxidation of dimethylselenide] which results in increased ncRNA transcription] which results in increased expression of TEX9 mRNA, in Lung, Epithelial Cells, Cell Line (PMID 33656867)
- [[Hydroxyl Radical results in increased oxidation of dimethylselenide] which results in increased ncRNA transcription] which results in increased expression of TIGD3 mRNA, in Lung, Epithelial Cells, Cell Line (PMID 33656867)
- [[Hydroxyl Radical results in increased oxidation of dimethylselenide] which results in increased ncRNA transcription] which results in increased expression of TMEM198 mRNA, in Lung, Epithelial Cells, Cell Line (PMID 33656867)
- [[Hydroxyl Radical results in increased oxidation of dimethylselenide] which results in increased ncRNA transcription] which results in increased expression of TNFRSF10B mRNA, in Lung, Epithelial Cells, Cell Line (PMID 33656867)
- [[Hydroxyl Radical results in increased oxidation of dimethylselenide] which results in increased ncRNA transcription] which results in increased expression of TNFRSF10C mRNA, in Lung, Epithelial Cells, Cell Line (PMID 33656867)
- [[Hydroxyl Radical results in increased oxidation of dimethylselenide] which results in increased ncRNA transcription] which results in increased expression of TPPP mRNA, in Lung, Epithelial Cells, Cell Line (PMID 33656867)
- [[Hydroxyl Radical results in increased oxidation of dimethylselenide] which results in increased ncRNA transcription] which results in increased expression of TRAF4 mRNA, in Lung, Epithelial Cells, Cell Line (PMID 33656867)
- [[Hydroxyl Radical results in increased oxidation of dimethylselenide] which results in increased ncRNA transcription] which results in increased expression of TRIM8 mRNA, in Lung, Epithelial Cells, Cell Line (PMID 33656867)
- [[Hydroxyl Radical results in increased oxidation of dimethylselenide] which results in increased ncRNA transcription] which results in increased expression of TSSK2 mRNA, in Lung, Epithelial Cells, Cell Line (PMID 33656867)
- [[Hydroxyl Radical results in increased oxidation of dimethylselenide] which results in increased ncRNA transcription] which results in increased expression of TXNL4B mRNA, in Lung, Epithelial Cells, Cell Line (PMID 33656867)
- [[Hydroxyl Radical results in increased oxidation of dimethylselenide] which results in increased ncRNA transcription] which results in increased expression of TYMSOS mRNA, in Lung, Epithelial Cells, Cell Line (PMID 33656867)
- [[Hydroxyl Radical results in increased oxidation of dimethylselenide] which results in increased ncRNA transcription] which results in increased expression of WDFY4 mRNA, in Lung, Epithelial Cells, Cell Line (PMID 33656867)
- [[Hydroxyl Radical results in increased oxidation of dimethylselenide] which results in increased ncRNA transcription] which results in increased expression of WHRN mRNA, in Lung, Epithelial Cells, Cell Line (PMID 33656867)
- [[Hydroxyl Radical results in increased oxidation of dimethylselenide] which results in increased ncRNA transcription] which results in increased expression of WNT11 mRNA, in Lung, Epithelial Cells, Cell Line (PMID 33656867)
- [[Hydroxyl Radical results in increased oxidation of dimethylselenide] which results in increased ncRNA transcription] which results in increased expression of XKR6 mRNA, in Lung, Epithelial Cells, Cell Line (PMID 33656867)
- [[Hydroxyl Radical results in increased oxidation of dimethylselenide] which results in increased ncRNA transcription] which results in increased expression of ZBTB46 mRNA, in Lung, Epithelial Cells, Cell Line (PMID 33656867)
- [[Hydroxyl Radical results in increased oxidation of dimethylselenide] which results in increased ncRNA transcription] which results in increased expression of ZKSCAN2 mRNA, in Lung, Epithelial Cells, Cell Line (PMID 33656867)
- [[Hydroxyl Radical results in increased oxidation of dimethylselenide] which results in increased ncRNA transcription] which results in increased expression of ZNF420 mRNA, in Lung, Epithelial Cells, Cell Line (PMID 33656867)
- [[Hydroxyl Radical results in increased oxidation of dimethylselenide] which results in increased ncRNA transcription] which results in increased expression of ZNF473 mRNA, in Lung, Epithelial Cells, Cell Line (PMID 33656867)
- [[Hydroxyl Radical results in increased oxidation of dimethylselenide] which results in increased ncRNA transcription] which results in increased expression of ZNF491 mRNA, in Lung, Epithelial Cells, Cell Line (PMID 33656867)
- [[Hydroxyl Radical results in increased oxidation of dimethylselenide] which results in increased ncRNA transcription] which results in increased expression of ZNF519 mRNA, in Lung, Epithelial Cells, Cell Line (PMID 33656867)
- [[Hydroxyl Radical results in increased oxidation of dimethylselenide] which results in increased ncRNA transcription] which results in increased expression of ZNF596 mRNA, in Lung, Epithelial Cells, Cell Line (PMID 33656867)
- [[Hydroxyl Radical results in increased oxidation of dimethylselenide] which results in increased ncRNA transcription] which results in increased expression of ZNF598 mRNA, in Lung, Epithelial Cells, Cell Line (PMID 33656867)
- [[Hydroxyl Radical results in increased oxidation of dimethylselenide] which results in increased ncRNA transcription] which results in increased expression of ZNF623 mRNA, in Lung, Epithelial Cells, Cell Line (PMID 33656867)
- [[Hydroxyl Radical results in increased oxidation of dimethylselenide] which results in increased ncRNA transcription] which results in increased expression of ZNF699 mRNA, in Lung, Epithelial Cells, Cell Line (PMID 33656867)
- [[Hydroxyl Radical results in increased oxidation of dimethylselenide] which results in increased ncRNA transcription] which results in increased expression of ZNF75A mRNA, in Lung, Epithelial Cells, Cell Line (PMID 33656867)
- [[Hydroxyl Radical results in increased oxidation of dimethylselenide] which results in increased ncRNA transcription] which results in increased expression of ZNF862 mRNA, in Lung, Epithelial Cells, Cell Line (PMID 33656867)
- 2-acetoxy-5-(2-4-(trifluoromethyl)phenethylamino)benzoic acid inhibits the reaction [[Lipopolysaccharides results in increased positive regulation of reactive oxygen species biosynthetic process] which results in increased abundance of Hydroxyl Radical], in Pancreatic Ducts, Epithelial Cells, Cell Line, Tumor (PMID 22575522)
- [[4-(N-methyl-N-nitrosamino)-1-(3-pyridyl)-1-butanone metabolite co-treated with cupric chloride co-treated with NADP] results in increased positive regulation of reactive oxygen species biosynthetic process] which results in increased abundance of Hydroxyl Radical, in Lung, Microsomes (PMID 32672941)
- [Asbestos, Amosite results in increased positive regulation of reactive oxygen species biosynthetic process] which results in increased abundance of Hydroxyl Radical, in Bronchi, Epithelial Cells, Cells, Cultured (PMID 24401117)
- Ascorbic Acid promotes the reaction [[tert-Butylhydroperoxide results in increased positive regulation of reactive oxygen species biosynthetic process] which results in increased abundance of Hydroxyl Radical], in Caco-2 Cells (PMID 30597948)
- cyanidin-3-O-beta-glucopyranoside inhibits the reaction [[tert-Butylhydroperoxide results in increased positive regulation of reactive oxygen species biosynthetic process] which results in increased abundance of Hydroxyl Radical], in Caco-2 Cells (PMID 30597948)
- [Lipopolysaccharides results in increased positive regulation of reactive oxygen species biosynthetic process] which results in increased abundance of Hydroxyl Radical, in Pancreatic Ducts, Epithelial Cells, Cell Line, Tumor (PMID 22575522)
- [[N'-nitrosonornicotine metabolite co-treated with cupric chloride co-treated with NADP] results in increased positive regulation of reactive oxygen species biosynthetic process] which results in increased abundance of Hydroxyl Radical, in Lung, Microsomes (PMID 32672941)
- Plant Extracts inhibits the reaction [[tert-Butylhydroperoxide results in increased positive regulation of reactive oxygen species biosynthetic process] which results in increased abundance of Hydroxyl Radical], in Caco-2 Cells (PMID 30597948)
- [tert-Butylhydroperoxide results in increased positive regulation of reactive oxygen species biosynthetic process] which results in increased abundance of Hydroxyl Radical, in Caco-2 Cells (PMID 30597948)
